A biochemical reaction

Equation
Pregna-4,9(11)-diene-3,20-dione + Reduced acceptor + Oxygen <=> 9,11alpha-Epoxypregn-4-ene-3,20-dione + Acceptor + H2O

Compounds
  H2O (C00001, H2O)
  Oxygen (C00007, O2)
  Acceptor (C00028)
  Reduced acceptor (C00030)
  Pregna-4,9(11)-diene-3,20-dione (C04084, C21H28O2)
  9,11alpha-Epoxypregn-4-ene-3,20-dione (C04379, C21H28O3)

Substrate-product pairs
  Pregna-4,9(11)-diene-3,20-dione / 9,11alpha-Epoxypregn-4-ene-3,20-dione (RC01147)

Name of this reaction: pregna-4,9(11)-diene-3,20-dione,hydrogen-donor:oxygen oxidoreductase (9-epoxidizing)
KEGG reaction R04392

Enzymes
  steroid 9alpha-monooxygenase (EC 1.14.99.24)

Cross-references
  RHEA: 19560
